mucin-7
KEGG ortholog K13909
Symbol: MUC7, MG2

Pathways:
- Salivary secretion (map04970)

Diseases:
- Asthma (H00079)

Functional classification:
- KEGG Orthology (KO) > Brite Hierarchies > Protein families: genetic information processing > Membrane trafficking
- Membrane trafficking > Others > Mucins > Secretory mucins

Genes in model organisms:
- Homo sapiens (human): MUC7

References:
- Bobek LA et al. Molecular cloning, sequence, and specificity of expression of the gene encoding the low molecular weight human salivary mucin (MUC7). J Biol Chem 268:20563-9 (1993) PMID:7690757
